Pathway figure: Component–target–pathway–disease network diagram
Paper: Network Pharmacology and Molecular Dynamics Identified Potential Androgen Receptor-Targeted Metabolites in Crocus alatavicus. Zhen Ding, et al. Int J Mol Sci. 2025 Apr;26(8). PMC12027412, F4
Candidate Homo sapiens genes, from OCR of the figure and alias matching: AR, CTNNB1, CCND1, TP53, PIK3CA, KLK3

Caption: Component–target–pathway–disease network diagram. The circle in the outer ring represents the active ingredients of C. alatavicus. The circle in the inner ring represents the common targets shared by the diseases involved in the prostate cancer pathway and the active ingredients. The inverted triangle at the exact center represents the drug node. The triangle represents prostate cancer, and the square represents the pathway
